Alg6 (MGI:MGI:2444031)
Organism: Mus musculus
Type: Gene Ontology causal activity model

Annotated activities:
- Alg6 has glucosyltransferase activity [sequence orthology: GO_REF:0000008]
- Alg6 acts causally upstream of or within protein N-linked glycosylation [sequence orthology: GO_REF:0000008]